pik3c2a (ZFIN:ZDB-GENE-030328-39)
GO-CAM causal activity model. Organism: Danio rerio.

Annotated activities:
- pik3c2a acts causally upstream of or within angiogenesis [mutant phenotype: PMID 25171174]